EC 4.2.3.179: guaia-4,6-diene synthase

Class: Lyases (EC 4.-.-.-) > Carbon-oxygen lyases (EC 4.2.-.-) > Acting on phosphates (EC 4.2.3.-)
Reaction catalysed:
- (2E,6E)-farnesyl diphosphate = guaia-4,6-diene + diphosphate
Rhea reactions: (2E,6E)-farnesyl diphosphate = guaia-4,6-diene + diphosphate (RHEA:54108)
Comments:
- Isolated from the plant Xanthium strumarium (rough cocklebur).
Cofactors recorded on its proteins: Mg(2+) (1)
Pathways recorded on its proteins:
- Secondary metabolite biosynthesis; terpenoid biosynthesis (1)

Swiss-Prot proteins (1 in 1 organisms):
- Xanthium strumarium (Rough cocklebur): TPS2 (A0A142BX74)
